EC 5.4.99.42: tRNA pseudouridine(31) synthase

Class: Isomerases (EC 5.-.-.-) > Intramolecular transferases (EC 5.4.-.-) > Transferring other groups (EC 5.4.99.-)
Reaction catalysed:
- uridine(31) in tRNA = pseudouridine(31) in tRNA
Rhea reactions: uridine(31) in tRNA = pseudouridine(31) in tRNA (RHEA:42552)
Comments:
- The enzyme specifically acts on uridine(31) in tRNA.

Swiss-Prot proteins (3 in 3 organisms):
- Homo sapiens (Human): RPUSD2 (Q8IZ73)
- Mus musculus (Mouse): Rpusd2 (Q149F1)
- Saccharomyces cerevisiae (strain ATCC 204508 / S288c) (Baker's yeast): PUS6 (P53294)
